Caption: Overview of the putative Piper phenylpropanoid pathway and expression profiles of genes involved in this pathway []. The red box includes the critical enzymes that compose the entry pathway. The yellow route toward the production of monolignols is potential existence in this pathway. Enzymes shown in red or green indicate gene induction or suppression, respectively. Enzymes shown in black are those with both increased and decreased transcripts
Paper: De novo transcriptome sequencing of black pepper (Piper nigrum L.) and an analysis of genes involved in phenylpropanoid metabolism in response to Phytophthora capsici. Chaoyun Hao, et al. BMC Genomics. 2016;17:822. PMC5075214, Fig. 8
Pathway figure: Overview of the putative Piper phenylpropanoid pathway and expression profiles of genes involved in this pathway []
